Reaction: 2-dehydro-3-deoxy-L-rhamnonate = pyruvate + (S)-lactaldehyde
Not balanced or not checked.
Compounds:
- 2-dehydro-3-deoxy-L-rhamnonate (MNXM1093300; biggM:lkdr)
- pyruvate (MNXM23; chebi:15361), C3H3O3, charge -1, SMILES CC(=O)C(=O)[O-]
- (S)-lactaldehyde (MNXM732880; chebi:18041), C3H6O2, charge 0, SMILES C[C@H](O)C=O

The same reaction in each source database:
- BiGG: L-Lactaldehyde + Pyruvate = 2-dehydro-3-deoxy-L-rhamnonate

Names: 2-keto-3-deoxy-L-rhamnonate aldolase

Source identifiers: BiGG LKDRA
MetaNetX MNXR159213
